MNXR119018: reaction in the MetaNetX namespace

Reaction: (8E,10S)-10-hydroxy-8-octadecenoate (MNXM101320) + Acceptor (MNXM8975) + H2O (WATER) = (8E,10S)-10-hydroperoxy-octadeca-8-enoate (MNXM101321) + a reduced two electron carrier (MNXM36)
Not balanced or not checked.
Compounds:
- (8E,10S)-10-hydroxy-8-octadecenoate (MNXM101320; chebi:75329), C18H33O3, charge -1, SMILES CCCCCCCC[C@H](O)/C=C/CCCCCCC(=O)[O-]
- Acceptor (MNXM8975; keggC:C00028)
- H2O (WATER; mnx:WATER), H2O, charge 0, SMILES [H]O[H]
- (8E,10S)-10-hydroperoxy-octadeca-8-enoate (MNXM101321; chebi:75341), C18H33O4, charge -1, SMILES CCCCCCCC[C@@H](/C=C/CCCCCCC(=O)[O-])OO
- a reduced two electron carrier (MNXM36; metacycM:Donor-H2), H4*, charge 0, SMILES [H][*]([H])([H])[H]

The same reaction in each source database:
- MetaCyc RXN-14924: (8E)-10(S)-HOME + H2O + an oxidized electron carrier => (8E,10S)-10-hydroperoxyoctadec-8-enoate + a reduced two electron carrier
- ModelSEED rxn47123: H2O + Acceptor + (8E,10S)-10-hydroxyoctadec-8-enoate = Donor-H2 + (8E,10S)-10-Hydroperoxyoctadeca-8-enoate
